Ubiquinone biosynthesis in Laribacter hongkongensis (strain HLHK9)

Class: Cofactor biosynthesis

Member: 3-demethoxyubiquinol 3-hydroxylase, gene coq7 (LHK_01370), UniProt C1D7C0, EC 1.14.99.60
  a 5-methoxy-2-methyl-3-(all-trans-polyprenyl)benzene-1,4-diol + AH2 + O2 = a 3-demethylubiquinol + A + H2O [RHEA:50908]
  Cofactors: Fe cation
  Location: Cell membrane; Peripheral membrane protein
  Function: Catalyzes the hydroxylation of 2-nonaprenyl-3-methyl-6-methoxy-1,4-benzoquinol during ubiquinone biosynthesis.
  Evidence for the pathway: by sequence model
Member: 3-octaprenyl-4-hydroxybenzoate carboxy-lyase, gene ubiD (LHK_02681), UniProt C1DCP3, EC 4.1.1.98
  a 4-hydroxy-3-(all-trans-polyprenyl)benzoate + H(+) = a 2-(all-trans-polyprenyl)phenol + CO2 [RHEA:41680]
  Cofactors: prenylated FMN, Mn(2+)
  Location: Cell membrane; Peripheral membrane protein
  Evidence for the pathway: by sequence model
Member: Ubiquinone/menaquinone biosynthesis C-methyltransferase UbiE, gene ubiE (LHK_00595), UniProt C1DCV3, EC 2.1.1.163, 2.1.1.201
  a 2-demethylmenaquinol + S-adenosyl-L-methionine = a menaquinol + S-adenosyl-L-homocysteine + H(+) [RHEA:42640]
  a 2-methoxy-6-(all-trans-polyprenyl)benzene-1,4-diol + S-adenosyl-L-methionine = a 5-methoxy-2-methyl-3-(all-trans-polyprenyl)benzene-1,4-diol + S-adenosyl-L-homocysteine + H(+) [RHEA:28286]
  Function: Methyltransferase required for the conversion of demethylmenaquinol (DMKH2) to menaquinol (MKH2) and the conversion of 2-polyprenyl-6-methoxy-1,4-benzoquinol (DDMQH2) to 2-polyprenyl-3-methyl-6-methoxy-1,4-benzoquinol (DMQH2).
  Evidence for the pathway: by sequence model
